# Dianhydrogalactitol (USAN/INN)
KEGG drug D10623

[Properties]
- Formula: C6H10O4
- Exact mass: 146.0579
- Mol weight: 146.14

[Efficacy]
- Antineoplastic, Alkylating agent

[Targets]
- DNA

[Class]
- Antineoplastic
- DG01677  Alkylating agent
- DG01725  Epoxide

[Classification]
- Drug groups > Antineoplastic > DG01677  Alkylating agent > DG01725  Epoxide

[Cross-references]
- CAS: 23261-20-3
- PubChem: 254741584
